Relations of Homo sapiens ZC3H14 in PhosphoSitePlus, through Pathway Commons

ZC3H14 has its phosphorylation controlled by CDKL5 [PMID 23186163, 34605059].